Pathway figure: Plant Metabolic Engineering by Multigene Stacking: Synthesis of Diverse Mogrosides
Paper: Plant Metabolic Engineering by Multigene Stacking: Synthesis of Diverse Mogrosides. Jingjing Liao, et al. Int J Mol Sci. 2022 Sep;23(18):10422. PMC9499096, F1

Caption: The Flow Chart of mogrosides biosynthetic pathway in Siraitia grosvenorii fruits. Mogrosides synthase genes which were transformed in this study are marked in blue, including SgSQE1, squalene epoxidases; SgCS, curbitadienol synthase; SgEPH2, epoxide hydrolases; SgP450, cytochrome P450 mono-oxygenase; SgUGT269-1 and SgUGT289-3, UDP-glucosyltransferases; The substrate, 2,3-oxidosqualene is shown with a yellow background. MI-A1, mogroside I-A1; MII-E, mogroside II-E; MIII, mogroside III; SI, siamenoside I; MV, mogroside V (in the dotted bordered rectangle).
